Sebaceous immunobiology - skin homeostasis, pathophysiology, coordination of innate immunity and inflammatory response and disease associations
Sebaceous immunobiology - skin homeostasis, pathophysiology, coordination of innate immunity and inflammatory response and disease associations. Christos C. Zouboulis, et al. Front Immunol. 2022;13:1029818. PMC9686445, F9

Eosinophilic pustular folliculitis: An unexpected paradigm of sebaceous gland-controlled immunological reaction. Infection with human polyoma virus or Malassezia as well as the immune reconstitution inflammatory syndrome stimulate the arachidonic acid inflammatory pathway in the sebaceous gland. Prostglandins, downstreem arachidonic acid metabolites, attract eosinophils and basophils to the perisebaceous gland dermis. Indomethacin might exhibit its therapeutic effect by inhibiting cyclooxygenase levels or blocking the chemoattractant receptor homologous molecule expressed on Th2 cells and the chemokine receptor 3. HPyV, human polyoma virus; IRIS, immune reconstitution inflammatory syndrome; AA, arachidonic acid; COX, cyclo-oxygenase; PG, prostaglandin; PGDS, PGD synthase; PPARγ, peroxisome proliferator-activated receptor γ; CRTH2, chemoattractant receptor homologous molecule expressed on Th2 cells; CCR3, C-C motif chemokine receptor 3; CCL26, C-C motif chemokine ligand 26; Eos, eosinophil; Bas, basophil; ILC, innate lymphoid cell.

Automatic matches of the figure's words to Homo sapiens gene names (unchecked): AN, CCR3, CCL26, EOS, BAS
